Phospholipase C-mediated cascade; FGFR4

Organism: Homo sapiens
Source: Reactome R-HSA-5654228

Part of: Downstream signaling of activated FGFR4

Phospholipase C-gamma (PLC-gamma) is a substrate of the fibroblast growth factor receptor (FGFR) and other receptors with tyrosine kinase activity. It is known that the src homology region 2 (SH2 domain) of PLC-gamma and of other signaling molecules (such as GTPase-activating protein and phosphatidylinositol 3-kinase-associated p85) direct their binding toward autophosphorylated tyrosine residues of the FGFR. Recruitment of PLC-gamma results in its phosphorylation and activation by the receptor. Activated PLC-gamma hydrolyzes phosphatidyl inositol[4,5] P2 to form the second messengers diacylglycerol (DAG) and Ins [1,4,5]P3, which stimulate calcium release and activation of calcium/calmodulin dependent kinases.
PMID: 15863030, 10579907, 1656221

Steps in order:

1. Activated FGFR4 binds PLCG1
Recruitment of PLC-gamma by FGF receptors has been best studied in FGFR1c signaling, where it has been shown that autophosphorylation of Tyr766 in the C-terminal tail of FGFR1c creates a specific binding site for the SH2 domain of PLC-gamma. A mutant FGFR1c in which Y766 is replaced by phenylalanine is unable to activate PI hydrolysis and Ca2+ release in response to FGF stimulation. Membrane recruitment of PLC-gamma is also aided by binding of the Pleckstrin homology (PH) domain of this enzyme to PtIns(3,4,5) P3 molecules that are generated in response to PI-3 kinase stimulation. By sequence comparison, Y766 is conserved in all FGFR isoforms, and PLC-gamma signaling is observed, to a greater or lesser extent, downstream of all FGFR receptors upon stimulation with FGFs.
PIP3 + PLCG1 + Activated FGFR4 → activated FGFR4:PLCG1
Location: plasma membrane
Where:
  PIP3 = 1-phosphatidyl-1D-myo-inositol 3,4,5-trisphosphate(7-)
  Activated FGFR4 = any of Activated FGFR4 homodimer, Activated FGFR4 bound to FGF19:BetaKlotho
  Activated FGFR4 homodimer = complex of 2 FGFR4-binding FGFs, 2 p-5Y-FGFR4, HS
  FGFR4-binding FGFs = any of FGF1, FGF2(143-288), FGF4, FGF6, FGF8-1, FGF9, FGF16, FGF17-1, FGF18, FGF19, FGF20, GalNAc-T178-FGF23(25-251)
  GalNAc-T178-FGF23(25-251): with O-(N-acetylamino)galactosyl-L-threonine at 178
  p-5Y-FGFR4: with O4'-phospho-L-tyrosine at 643, O4'-phospho-L-tyrosine at 642, O4'-phospho-L-tyrosine at 719, O4'-phospho-L-tyrosine at 754, O4'-phospho-L-tyrosine at 764
  HS = heparan sulfate
  Activated FGFR4 bound to FGF19:BetaKlotho = complex of 2 KLB, 2 FGF19, 2 p-5Y-FGFR4
  activated FGFR4:PLCG1 = complex of PIP3, PLCG1, Activated FGFR4
PMID: 1656221, 16844695, 10652257, 9430633
Follows, from another pathway: Autocatalytic phosphorylation of FGFR4 (in FGFR4 ligand binding and activation); Autocatalytic phosphorylation of BetaKlotho-bound FGFR4 (in betaKlotho-mediated ligand binding)
Leads to: step 2

2. Activated FGFR4 phosphorylates PLCG1
PLC gamma is phosphorylated by activated FGFR, resulting in PLC gamma activation, stimulation of phosphatidyl inositol hydrolysis and generation of two second messengers, diacylglycerol and inositol (1,4,5) P3. Tyrosine phosphorylation of PLCgamma by FGFR4 is weaker than that seen by other isoforms of FGFR.
activated FGFR4:PLCG1 [plasma membrane] + 4 ATP [cytosol] → 4 ADP [cytosol] + activated FGFR4:p-4Y-PLCG1 [plasma membrane]
Catalyst: activated FGFR4:PLCG1 [plasma membrane], protein tyrosine kinase activity (EC 2.7.10.2)
Where:
  activated FGFR4:p-4Y-PLCG1 = complex of Activated FGFR4, p-PLCG1
  p-PLCG1: with O4'-phospho-L-tyrosine at 472, O4'-phospho-L-tyrosine at 771, O4'-phospho-L-tyrosine at 783, O4'-phospho-L-tyrosine at 1253
PMID: 10579907
Leads to: step 3

3. p-4Y-PLCG1 dissociates from activated FGFR4
Dissociation from the activated receptor quickly follows phosphorylation of PLC-gamma. Phosphorylated PLC-gamma catalyzes the hydrolysis of phosphatidylinositol(4, 5)bisphosphate to generate two second messengers, diacylglycerol and inositol (1,4,5) triphosphate.
activated FGFR4:p-4Y-PLCG1 → Activated FGFR4 + p-PLCG1
Location: plasma membrane
PMID: 10579907
Leads on, in another pathway, to: Active PLCG1 hydrolyses PIP2 (in Role of phospholipids in phagocytosis)

Members (15): FGF1, FGF16, FGF17, FGF18, FGF19, FGF2, FGF20, FGF23, FGF4, FGF6, FGF8, FGF9, FGFR4, KLB, PLCG1